Organism: Homo sapiens

Regulation collected from pathway and interaction resources:
- HIF1A (Hypoxia-inducible factor 1-alpha) activates [this gene product] [ACSN, HPRD, Wang; PMID 16585195, 8089148, 8702901]
- [this gene product] ([this gene product]) activates [this gene product] [HINT, PhosphoSite, SIGNOR; PMID 18463139, 21549713, 31492635]
- ARNT+HIF1A complex activates [this gene product] [SPIKE; PMID 14517667, 8955077]
- PDPK1 (3-phosphoinositide-dependent protein kinase 1) activates [this gene product] [PhosphoSite, REACH, SIGNOR, Sparser; PMID 30029001, 33144083]
- MAPK1 (Mitogen-activated protein kinase 1) acts on [this gene product] [PhosphoSite, REACH; PMID 26942675]
- Signalling regulators without a cited paper, each activates [this gene product]: ARNT, EPAS1 [Wang]
- Signalling regulators without a cited paper, each acts on [this gene product]: CSNK2A1 [PhosphoSite]
- HIF1A (Hypoxia-inducible factor 1-alpha) induces transcription of [this gene product] [ARACNe-GTEx, DoRothEA-A, ExTRI, HTRIdb, KEGG, PAZAR, RegNetwork, SIGNOR, TFactS, TFe, TRED, TRRUST, DoRothEA confidence A; PMID 15794924, 18024476, 19828020, 8089148]
- ARNT (Aryl hydrocarbon receptor nuclear translocator) regulates transcription of [this gene product] [PAZAR; PMID 8089148, 8955077]
- PPARG (Peroxisome proliferator-activated receptor gamma) represses transcription of [this gene product] [ExTRI, NTNU.Curated; PMID 21780947, 23130662]
- AR (Androgen receptor) regulates transcription of [this gene product] [HTRIdb; PMID 20610535]
- CEBPA (CCAAT/enhancer-binding protein alpha) represses transcription of [this gene product] [ExTRI, NTNU.Curated, PAZAR, DoRothEA confidence D; PMID 18024476]
- EPAS1 (Endothelial PAS domain-containing protein 1) regulates transcription of [this gene product] [PAZAR; PMID 20061373]
- MYC (Myc proto-oncogene protein) induces transcription of [this gene product] [ENCODE-distal, TRRUST, DoRothEA confidence D; PMID 18809243]
- hsa-miR-346 targets the mRNA of [this gene product] [miRTarBase; PMID 38091240]
- hsa-miR-6869-5p targets the mRNA of [this gene product] [miRTarBase; PMID 32565733]
- Phosphorylation at Ser203 by MAPK1 [PhosphoSite, REACH; PMID 26942675]
- Phosphorylation at Thr243 by PDPK1 [PhosphoSite, REACH, SIGNOR, Sparser; PMID 30029001, 33144083]
- Phosphorylation at Ser256 by CSNK2A1 [PhosphoSite]
- Phosphorylation at Tyr324 by [this gene product] [PhosphoSite, REACH, SIGNOR; PMID 34337858, 31492635]
- Binding partners, no direction known: GAPDH [BioGRID, HPRD, Lit-BM-17, SPIKE; PMID 9308888, 8075252, 20392205, 16713569]; PCNA [HINT, Lit-BM-17; PMID 20849852]; PGK2 [HINT, IntAct; PMID 33961781, 35271311, 28514442]; SH3GLB2 [SPIKE; PMID 20562859]

Intercellular roles and location: ecm, extracellular, intracellular

Target: PGK1
Identifier: P00558
Protein name: Phosphoglycerate kinase 1